MNXR144677: diacylglycerol kinase

Reaction: 1,2-diacyl-sn-glycerol 3-phosphate (MNXM1107828) + 100 ADP (MNXM40333) = 100 ATP (MNXM3) + 1,2-Diacyl-sn-glycerol (MNXM738571)
Not balanced or not checked.
Compounds:
- 1,2-diacyl-sn-glycerol 3-phosphate (MNXM1107828; seedM:cpd11422), C5H5O8P*2, charge -2, SMILES [*]C(=O)OCC(COP(=O)([O-])[O-])OC([*])=O
- ADP (MNXM40333; chebi:456216), C10H12N5O10P2, charge -3, SMILES NC1=NC=NC2=C1N=CN2[C@@H]1O[C@H](COP(=O)([O-])OP(=O)([O-])[O-])[C@@H](O)[C@H]1O
- ATP (MNXM3; chebi:30616), C10H12N5O13P3, charge -4, SMILES NC1=NC=NC2=C1N=CN2[C@@H]1O[C@H](COP(=O)([O-])OP(=O)([O-])OP(=O)([O-])[O-])[C@@H](O)[C@H]1O
- 1,2-Diacyl-sn-glycerol (MNXM738571; seedM:cpd11423), C5H6O5*2, charge 0, SMILES [*]C(=O)OCC(CO)OC([*])=O
EC numbers: 2.7.1.107 (diacylglycerol kinase (ATP))

The same reaction in each source database:
- ModelSEED rxn10018 (diacylglycerol kinase; DAGK_BS): ATP + 0.01 1,2-Diacyl-sn-glycerol = ADP + H+ + 0.01 1,2-diacyl-sn-glycerol 3-phosphate
